Tricarboxylic acid cycle in Rickettsia africae (strain ESF-5)

Class: Carbohydrate metabolism

Sub-pathway: isocitrate from oxaloacetate
Step 1 of 2: Citrate synthase, gene gltA (RAF_ORF1196), UniProt Q59732, EC 2.3.3.16
  oxaloacetate + acetyl-CoA + H2O = citrate + CoA + H(+) [RHEA:16845]

Sub-pathway: succinate from succinyl-CoA (ligase route)
Step 1 of 1: Succinate--CoA ligase [ADP-forming] subunit beta, gene sucC (RAF_ORF0558), UniProt C3PNF9, EC 6.2.1.5
  succinyl-CoA + ADP + phosphate => succinate + ATP + CoA [RHEA:17661]
  succinyl-CoA + GDP + phosphate => GTP + succinate + CoA [RHEA:22120]
  Cofactors: Mg(2+)
  Evidence for the pathway: by sequence model
